A biochemical reaction

[Equation]
H2O + Maltose 6'-phosphate <=> D-Glucose + D-Glucose 6-phosphate

[Compounds]
- H2O (C00001, H2O)
- D-Glucose (C00031, C6H12O6)
- D-Glucose 6-phosphate (C00092, C6H13O9P)
- Maltose 6'-phosphate (C02995, C12H23O14P)

[Substrate-product pairs]
- D-Glucose / Maltose 6'-phosphate (RC00049)
- D-Glucose 6-phosphate / Maltose 6'-phosphate (RC00049)

[Pathways]
- Starch and sucrose metabolism (map00500)
- Metabolic pathways (map01100)

This reaction is maltose-6'-phosphate 6-phosphoglucohydrolase.
KEGG reaction R00838

[Enzymes]
- maltose-6'-phosphate glucosidase (EC 3.2.1.122)

[Orthologs]
- maltose-6'-phosphate glucosidase (glvA, K01232)

[Comment]
- Same as: R06115

[Cross-references]
- RHEA: 20424
